# MAPK8
Organism: Homo sapiens

Complexes listed under this subunit:
MAP2K7 x4, MAPK8 x4 [PDB; PDB:4ux9]
MAPK8 x4, DUSP16 x4 [PDB; PDB:4yr8]
MAPK8, NFATC3 [PDB; PDB:2xrw, PDB:2xs0]
MAPK8 x2 [PDB; PDB:8pt9, PDB:8pta, PDB:2no3, PDB:8pt8]
HT_DM_Cluster96: MAPK8, MAPK9, MAPK10, PTS, PTPN14, PTPN21, NPEPL1 [Compleat; PMID 22036573]
MAPK8 x2, MAPK8IP1 x2 [PDB; PDB:3vuk, PDB:3vui, PDB:4hys, PDB:3vum, PDB:3vug, PDB:4e73, PDB:4izy, PDB:2h96]